Pathway: protoporphyrin-IX biosynthesis
Organism: Prochlorococcus marinus (strain MIT 9313)

Class: Porphyrin-containing compound metabolism

Sub-pathway: 5-aminolevulinate from L-glutamyl-tRNA(Glu)
Step 1 of 2: Glutamyl-tRNA reductase, gene hemA (PMT_0567), UniProt Q7V809, EC 1.2.1.70
  (S)-4-amino-5-oxopentanoate + tRNA(Glu) + NADP(+) = L-glutamyl-tRNA(Glu) + NADPH + H(+) [RHEA:12344]
  Function: Catalyzes the NADPH-dependent reduction of glutamyl-tRNA(Glu) to glutamate 1-semialdehyde (GSA).
  Evidence for the pathway: by sequence model
Step 2 of 2: Glutamate-1-semialdehyde 2,1-aminomutase, gene hemL (PMT_1296), UniProt Q7V677, EC 5.4.3.8
  (S)-4-amino-5-oxopentanoate = 5-aminolevulinate [RHEA:14265]
  Cofactors: pyridoxal 5'-phosphate
  Location: Cytoplasm
  Evidence for the pathway: by sequence model

Sub-pathway: coproporphyrinogen-III from 5-aminolevulinate
Step 2 of 4: Porphobilinogen deaminase, gene hemC (PMT_1273), UniProt Q7V697, EC 2.5.1.61
  4 porphobilinogen + H2O = hydroxymethylbilane + 4 NH4(+) [RHEA:13185]
  Cofactors: dipyrromethane
  Evidence for the pathway: by sequence model
Step 4 of 4: Uroporphyrinogen decarboxylase, gene hemE (PMT_0445), UniProt Q7V8B4, EC 4.1.1.37
  uroporphyrinogen III + 4 H(+) = coproporphyrinogen III + 4 CO2 [RHEA:19865]
  Location: Cytoplasm
  Function: Catalyzes the decarboxylation of four acetate groups of uroporphyrinogen-III to yield coproporphyrinogen-III.
  Evidence for the pathway: by sequence model

Sub-pathway: protoporphyrinogen-IX from coproporphyrinogen-III (O2 route)
Step 1 of 1: Oxygen-dependent coproporphyrinogen-III oxidase, gene hemF (PMT_1706), UniProt Q7V568, EC 1.3.3.3
  coproporphyrinogen III + O2 + 2 H(+) = protoporphyrinogen IX + 2 CO2 + 2 H2O [RHEA:18257]
  Cofactors: a divalent metal cation
  Location: Cytoplasm
  Evidence for the pathway: by sequence model
